Curated chemical-gene interactions, Comparative Toxicogenomics Database
Organism: Cavia

Interactions in context:
- the compound inhibits the reaction [CALCA protein results in increased expression of TACR1 mRNA] (PMID 16777450)
- the compound inhibits the reaction [CALCA protein results in increased expression of TACR1 protein] (PMID 16777450)

Compound: Genistein (MeSH D019833)
